TTPA: innate immunity interactions
Curated in InnateDB. Organism: Homo sapiens.

APP physically associates with TTPA (physical association). protein array, PMID 21832049